Reduced-nitrogen-reductases (cpd28086) in ModelSEED biochemistry

MetaCyc Reduced-nitrogen-reductases

Formed in:
- 16 ATP + Oxidized-nitrogen-reductases + Reduced-nitrogenase-reductases <=> 16 ADP + 16 Phosphate + Oxidized-nitrogenase-reductases + Reduced-nitrogen-reductases (rxn19699)
Consumed in:
- 8 H+ + N2 + Reduced-nitrogen-reductases <=> 2 NH3 + H2 + Oxidized-nitrogen-reductases (rxn20205)